Disease: thymic carcinoma
Species: Homo sapiens
Database: PhosphoSitePlus disease-associated sites

Proteins with increased modification (1):
- AKT1 (AKT serine/threonine kinase 1): S473-p increased (phosphorylation-positive patients show trend toward increased disease progression and poorer survival); PMID 20597130
